ShaA (shaA, PA1054); also called phaA

Organism: Pseudomonas aeruginosa PAO1
Location: Cytoplasmic Membrane
General function: ATP synthesis coupled electron transport, oxidation-reduction process, sodium ion transmembrane transport
Specific function: NADH dehydrogenase (ubiquinone) activity, sodium:proton antiporter activity

Gene Ontology
Function: NADH dehydrogenase (ubiquinone) activity; sodium:proton antiporter activity
Process: ATP synthesis coupled electron transport; oxidation-reduction process; sodium ion transmembrane transport